Organism: Mus musculus
Source: PhosphoSitePlus regulatory sites

Modified sites with a known effect (1):
- Y253 phosphorylation: RETSKVIyDFIEKTG | domain PBD | function: activity, induced; molecular association, regulation; intracellular localization | process: cytoskeletal reorganization | protein binding: KPNA1 (disrupted) | PMID 14676198; 24223520

Protein: Wasl (WASP like actin nucleation promoting factor)
Protein type: Adaptor/scaffold; Motility/polarity/chemotaxis
UniProt: Q91YD9
